Target: FHL1
Organism: Homo sapiens
Identifier: Q13642
Protein name: Four and a half LIM domains protein 1

Regulation collected from pathway and interaction resources:
- RING1 (E3 ubiquitin-protein ligase RING1) activates FHL1 [Cui2007, HPRD, Lit-BM-17, NetPath, SIGNOR, SPIKE, Wang; PMID 15710417, 14999091]
- PIAS1 (E3 SUMO-protein ligase PIAS1) inhibits FHL1 [SIGNOR; PMID 17509614]
- SRC (Proto-oncogene tyrosine-protein kinase Src) activates FHL1 [PhosphoSite, REACH, SIGNOR, Sparser; PMID 29434030]
- TLX1 (T-cell leukemia homeobox protein 1) acts on FHL1 [SPIKE; PMID 18073142]
- Signalling regulators without a cited paper, each inhibits FHL1: CFHR4 [KEGG]
- Signalling regulators without a cited paper, each activates FHL1: TGFBR2 [Wang]
- AR (Androgen receptor) regulates transcription of FHL1 [HTRIdb; PMID 20610535]
- E2F4 (Transcription factor E2F4) regulates transcription of FHL1 [HTRIdb; PMID 17531812]
- HOXD13 (Homeobox protein Hox-D13) induces transcription of FHL1 [ExTRI, GEREDB, TRRUST, DoRothEA confidence D; PMID 18758158]
- TLX1 (T-cell leukemia homeobox protein 1) induces transcription of FHL1 [ExTRI, NTNU.Curated, TRRUST, DoRothEA confidence D; PMID 18073142]
- Transcription factors without a cited paper, each regulates transcription of FHL1: HIF1A [TFe, DoRothEA confidence A]
- hsa-miR-96 targets the mRNA of FHL1 [miRTarBase; PMID 33322515, 36017148]
- hsa-miR-138-5p targets the mRNA of FHL1 [miRTarBase; PMID 33148375]
- hsa-miR-664a-3p targets the mRNA of FHL1 [miRTarBase; PMID 31632001]
- Sumoylation at Lys144 by PIAS1 [SIGNOR; PMID 17509614]
- Phosphorylation at Tyr149 by SRC [PhosphoSite, REACH, SIGNOR, Sparser; PMID 29434030]
- Phosphorylation at Tyr272 by SRC [PhosphoSite]
- Binding partners, no direction known: AKAP12 [HINT, IntAct, Lit-BM-17; PMID 35271311, 21900206, 23414517]; FHL2 [HPRD, SPIKE; PMID 12432079, 16713569]; HIVEP3 [Cui2007, HPRD, Lit-BM-17, Wang; PMID 14999091]; MYBPC1 [HINT, HPRD, Lit-BM-17; PMID 16407297, 23414517]; PRNP [HINT, Lit-BM-17, SPIKE; PMID 18482256, 28671123]; PRNP [HINT, Lit-BM-17, SPIKE; PMID 18482256, 28671123]; TTN [HINT, Lit-BM-17; PMID 22778266, 23414517]

Intercellular roles and location: intracellular
NetPath pathways: Notch